Left side:
- piceatannol: CHEBI:28814; formula C14H12O4, charge 0; SMILES Oc1cc(O)cc(/C=C/c2ccc(O)c(O)c2)c1
- ATP [ATP(4−)]: CHEBI:30616; formula C10H12N5O13P3, charge -4; SMILES Nc1ncnc2c1ncn2[C@@H]1O[C@H](COP(=O)([O-])OP(=O)([O-])OP(=O)([O-])[O-])[C@@H](O)[C@H]1O
- H2O [water]: CHEBI:15377; formula H2O, charge 0; SMILES O
Right side:
- piceatannol 3'-O-phosphate [piceatannol 3'-O-phosphate(2-)]: CHEBI:747531; formula C14H11O7P, charge -2
- AMP [adenosine 5'-monophosphate(2−)]: CHEBI:456215; formula C10H12N5O7P, charge -2; SMILES Nc1ncnc2c1ncn2[C@@H]1O[C@H](COP(=O)([O-])[O-])[C@@H](O)[C@H]1O
- phosphate [hydrogenphosphate]: CHEBI:43474; formula HO4P, charge -2; SMILES O=P([O-])([O-])O
- 2 x H(+) [hydron]: CHEBI:15378; formula H, charge 1; SMILES [H+]
Status: approved, chemically balanced.

These participants make up RHEA:88007: piceatannol + ATP + H2O = piceatannol 3'-O-phosphate + AMP + phosphate + 2 H(+)
Comment: Published in: Hsu, C., Tsai, H.Y., Chen, S.D., Chang, C.F. and Su, N.W. Molecular insights into a promiscuous dikinase catalyzing monophosphorylation of structurally diverse natural polyphenols. ACS Catalysis 15 (2025) 13179–13191. DOI:10.1021/acscatal.5c03147
